Organism: Homo sapiens

Regulation collected from pathway and interaction resources:
1. AR (Androgen receptor) regulates transcription of [this gene product] [HTRIdb; PMID 20610535]
2. E2F4 (Transcription factor E2F4) regulates transcription of [this gene product] [HTRIdb; PMID 17531812]
3. FOXP3 (Forkhead box protein P3) regulates transcription of [this gene product] [HTRIdb; PMID 20554955]

Intercellular roles and location: intracellular

Target: PLCXD2
Identifier: Q0VAA5
Protein name: PI-PLC X domain-containing protein 2